Complex: Mitochondrial DNA-directed RNA polymerase complex
Organism: Saccharomyces cerevisiae S288C
Complex Portal accession: CPX-3146
Also called: mitochondrial RNA polymerase; MTF1-RPOM complex
Assembly: Heterodimer

Mitochondrial RNA polymerase resides in the mitochondrion and is responsible for transcription of all genes on the mitochondrial genome, both protein- and RNA-coding. Binding of the polymerase complex to the promoter consensus sequence 5-prime-(- 8)ATATAAGTA(+ 1) bends and opens promoter DNA. The ability to initiate transcription at mitochondrial promoters is conferred by the regulatory subunit Mtf1p. The transcriptional activity of mitochondrial RNA polymerase is repressed by the high ATP levels generated during growth on glucose, and activated at low ATP levels during growth on non-fermentable carbon sources.

Properties: Composed of the polymerase subunit Rpo41 and the transcription factor Mtf1.

Gene Ontology: DNA-directed RNA polymerase activity (GO:0003899); mitochondrial transcription (GO:0006390); mitochondrion (GO:0005739); mitochondrial DNA-directed RNA polymerase complex (GO:0034245)

Components:
1. RPO41 (DNA-directed RNA polymerase, mitochondrial, UniProt P13433), 1 copy
2. MTF1 (Mitochondrial transcription factor 1, UniProt P14908), 1 copy

EC: 2.7.7.6
Evidence: biological system reconstruction evidence based on inference from background scientific knowledge used in manual assertion (ECO:0005547)
References: PMID 7929382, PMID 22353467